OR6C74 (olfactory receptor, family 6, subfamily C, member 74)
Signalling relations curated in SPIKE. Organism: Homo sapiens.

Member of: Olfactory receptors-F6 (family)